Participants:
- a 3-O-[N-acetyl-alpha-D-galactosaminyl]-L-seryl-[protein]: GENERIC:12788; reactive part a 3-O-[N-acetyl-alpha-D-galactosaminyl]-L-serine residue (CHEBI:53604)
- CMP-N-acetyl-beta-neuraminate [CMP-N-acetyl-β-neuraminate(2−)]: CHEBI:57812; formula C20H29N4O16P, charge -2; SMILES CC(=O)N[C@H]1[C@H]([C@H](O)[C@H](O)CO)O[C@](OP(=O)([O-])OC[C@H]2O[C@@H](n3ccc(N)nc3=O)[C@H](O)[C@@H]2O)(C(=O)[O-])C[C@@H]1O
- a 3-O-[N-acetyl-alpha-neuraminosyl-(2->6)-N-acetyl-alpha-D-galactosaminyl]-L-seryl-[protein]: GENERIC:19723; reactive part a 3-O-[N-acetyl-alpha-neuraminosyl-(2->6)-N-acetyl-alpha-D-galactosaminyl]-L-serine residue (CHEBI:231972)
- CMP [cytidine 5'-monophosphate(2−)]: CHEBI:60377; formula C9H12N3O8P, charge -2; SMILES Nc1ccn([C@@H]2O[C@H](COP(=O)([O-])[O-])[C@@H](O)[C@H]2O)c(=O)n1
- H(+) [hydron]: CHEBI:15378; formula H, charge 1; SMILES [H+]
Reaction SMILES (left to right): *N[C@@H](CO[C@H]1O[C@H](CO)[C@H](O)[C@H](O)[C@H]1NC(C)=O)C(*)=O.[H][C@@]1([C@H](O)[C@H](O)CO)O[C@](OP(=O)([O-])OC[C@H]2O[C@@H](N3C=CC(N)=NC3=O)[C@H](O)[C@@H]2O)(C(=O)[O-])C[C@H](O)[C@H]1NC(C)=O>>*N[C@@H](CO[C@H]1O[C@H](CO[C@]2(C(=O)[O-])C[C@H](O)[C@@H](NC(C)=O)[C@]([H])([C@H](O)[C@H](O)CO)O2)[C@H](O)[C@H](O)[C@H]1NC(C)=O)C(*)=O.NC1=NC(=O)N([C@@H]2O[C@H](COP(=O)([O-])[O-])[C@@H](O)[C@H]2O)C=C1.[H+]
Status: approved, chemically balanced.

Enzymes curated in Swiss-Prot (3 proteins, 3 organisms):
- Homo sapiens (Human): ST6GALNAC1, Alpha-N-acetylgalactosaminide alpha-2,6-sialyltransferase 1 (Q9NSC7; physiological direction left-to-right; experimental; PMID:31719620)
- Mus musculus (Mouse): St6galnac1, Alpha-N-acetylgalactosaminide alpha-2,6-sialyltransferase 1 (Q9QZ39; physiological direction left-to-right; experimental; PMID:16207894)
- Gallus gallus (Chicken): ST6GALNAC1, Alpha-N-acetylgalactosaminide alpha-2,6-sialyltransferase 1 (Q92183; physiological direction left-to-right; by similarity)

Literature: PMID:25593075, PMID:16207894, PMID:31719620

These participants make up RHEA:81647: a 3-O-[N-acetyl-alpha-D-galactosaminyl]-L-seryl-[protein] + CMP-N-acetyl-beta-neuraminate = a 3-O-[N-acetyl-alpha-neuraminosyl-(2->6)-N-acetyl-alpha-D-galactosaminyl]-L-seryl-[protein] + CMP + H(+)
Cross-references: MetaCyc RXN-18288; KEGG R05911
